A drug

## Properties
- Formula: C12H9N3O. (C3H6O3)x

## Efficacy
- Cardiotonic, Phosphodiesterase 3 inhibitor

## Diseases
- Acute decompensated heart failure

## Targets
- PDE3

## Pathways of the targets
- Purine metabolism (hsa00230)
- cGMP-PKG signaling pathway (hsa04022)
- cAMP signaling pathway (hsa04024)
- Apelin signaling pathway (hsa04371)

## Metabolism
- Enzyme: UGT

## Class
- Cardiovascular agent
- DG01703  Cardiotonic
- DG01757  Amrinone type cardiotonic
- DG01507  Phosphodiesterase III inhibitor
- DG01757  Amrinone type cardiotonic
- Metabolizing enzyme substrate
- DG02924  UGT substrate

The drug described above: Milrinone lactate
KEGG drug D02085
Also called: Primacor (TN)

## Products
- MILRINONE LACTATE (Armas Pharmaceuticals), MILRINONE LACTATE (Caplin Steriles Limited), MILRINONE LACTATE (Eugia US LLC), MILRINONE LACTATE (Fresenius Kabi USA), MILRINONE LACTATE (Hikma Pharmaceuticals USA), MILRINONE LACTATE (Hikma Pharmaceuticals USA), MILRINONE LACTATE (Hikma Pharmaceuticals USA), MILRINONE LACTATE (Hospira), MILRINONE LACTATE (Meitheal Pharmaceuticals), MILRINONE LACTATE (Mullan Pharmaceutical), MILRINONE LACTATE (Shandong New Time Pharmaceutical), MILRINONE LACTATE (Somerset Therapeutics), MILRINONE LACTATE IN 5% DEXTROSE (Caplin Steriles Limited), MILRINONE LACTATE IN 5% DEXTROSE (Somerset Therapeutics), MILRINONE LACTATE IN DEXTROSE (Baxter Healthcare Corporation), MILRINONE LACTATE IN DEXTROSE (Gland Pharma Limited), MILRINONE LACTATE IN DEXTROSE (Hikma Pharmaceuticals USA), MILRINONE LACTATE IN DEXTROSE (Hospira), MILRINONE LACTATE IN DEXTROSE (Sagent Pharmaceuticals)

## Classification
- Anatomical Therapeutic Chemical (ATC) classification > C CARDIOVASCULAR SYSTEM > C01 CARDIAC THERAPY > C01C CARDIAC STIMULANTS EXCL. CARDIAC GLYCOSIDES > C01CE Phosphodiesterase inhibitors > C01CE02 Milrinone
- Drug groups > Cardiovascular agent > DG01703  Cardiotonic > DG01757  Amrinone type cardiotonic > DG00229  Milrinone
- Drug groups > Cardiovascular agent > DG01507  Phosphodiesterase III inhibitor > DG01757  Amrinone type cardiotonic > DG00229  Milrinone
- Drug groups > Metabolizing enzyme substrate > DG02924  UGT substrate > DG00229  Milrinone
- Target-based classification of drugs > Enzymes > Hydrolases (EC3) > Phosphodiesterases > PDE3
- Drug metabolizing enzymes and transporters [br08309.html] > Drug metabolizing enzymes

## Comment
- Amrinone derivative
- ATC code: C01CE02
- Chemical structure group: DG00229
- Product (DG00229): D00417<JP> D02085<US>

## Cross-references
- CAS: 100286-97-3
- PubChem: 7849146
- ChEBI: 34850
- LigandBox: D02085
- J-GLOBAL: J2.203.864H
